B4GAT1-DT (Homo sapiens): relations recorded in Comparative Toxicogenomics Database

B4GAT1-DT is affected by BKM120 [PMID 36139627]; sotorasib [PMID 36139627]; trametinib [PMID 36139627].